Arsenic Trioxide (part 4 of 5)
Rattus norvegicus, Comparative Toxicogenomics Database, MeSH D000077237

- [Arsenic Trioxide affects lipid catabolic process] which results in increased abundance of Malondialdehyde, in Myocardium (PMID 32920515)
- [Arsenic Trioxide affects lipid catabolic process] which results in increased abundance of Malondialdehyde, in Serum (PMID 32919218, 33173984)
- [Arsenic Trioxide affects lipid catabolic process] which results in increased abundance of Malondialdehyde, in Fetus, Cerebrum (PMID 31258454)
- [Arsenic Trioxide affects lipid catabolic process] which results in increased abundance of Malondialdehyde, in Myocytes, Cardiac, Cell Line (PMID 35195477)
- Arsenic Trioxide results in increased lipid catabolic process, in Liver (PMID 23283742, 28978146, 29130132)
- Arsenic Trioxide results in increased lipid catabolic process, in Kidney (PMID 23283742, 29130132)
- Arsenic Trioxide results in increased lipid catabolic process, in Serum (PMID 29986281)
- Arsenic Trioxide results in increased lipid catabolic process, in Liver, Mitochondria (PMID 30385301)
- Arsenic Trioxide results in increased lipid catabolic process, in Heart (PMID 28209094, 28474970, 29130132)
- Arsenic Trioxide results in increased lipid catabolic process, in Blood (PMID 29130132)
- Arsenic Trioxide results in increased lipid catabolic process, in Brain (PMID 29130132)
- Arsenic Trioxide results in increased lipid catabolic process, in Lung (PMID 29130132)
- crocin inhibits the reaction [[Arsenic Trioxide affects lipid catabolic process] which results in increased abundance of Lipid Peroxides], in Serum (PMID 32920515)
- crocin inhibits the reaction [[Arsenic Trioxide affects lipid catabolic process] which results in increased abundance of Malondialdehyde], in Myocardium (PMID 32920515)
- Ellagic Acid inhibits the reaction [Arsenic Trioxide results in increased lipid catabolic process], in Heart (PMID 28474970)
- eriodictyol inhibits the reaction [Arsenic Trioxide results in increased lipid catabolic process], in Liver (PMID 28978146)
- ferrostatin-1 inhibits the reaction [[Arsenic Trioxide affects lipid catabolic process] which results in increased abundance of Malondialdehyde], in Myocytes, Cardiac, Cell Line (PMID 35195477)
- Linseed Oil inhibits the reaction [Arsenic Trioxide results in increased lipid catabolic process], in Heart (PMID 28209094)
- naringenin inhibits the reaction [Arsenic Trioxide results in increased lipid catabolic process], in Liver (PMID 23283742)
- naringenin inhibits the reaction [Arsenic Trioxide results in increased lipid catabolic process], in Kidney (PMID 23283742)
- polydatin inhibits the reaction [Arsenic Trioxide results in increased lipid catabolic process], in Blood (PMID 29130132)
- polydatin inhibits the reaction [Arsenic Trioxide results in increased lipid catabolic process], in Liver (PMID 29130132)
- polydatin inhibits the reaction [Arsenic Trioxide results in increased lipid catabolic process], in Kidney (PMID 29130132)
- polydatin inhibits the reaction [Arsenic Trioxide results in increased lipid catabolic process], in Brain (PMID 29130132)
- polydatin inhibits the reaction [Arsenic Trioxide results in increased lipid catabolic process], in Lung (PMID 29130132)
- polydatin inhibits the reaction [Arsenic Trioxide results in increased lipid catabolic process], in Heart (PMID 29130132)
- trans-sodium crocetinate inhibits the reaction [[Arsenic Trioxide affects lipid catabolic process] which results in increased abundance of Lipid Peroxides], in Kidney (PMID 32919218)
- trans-sodium crocetinate inhibits the reaction [[Arsenic Trioxide affects lipid catabolic process] which results in increased abundance of Malondialdehyde], in Serum (PMID 32919218, 33173984)
- Apigenin inhibits the reaction [[[Arsenic Trioxide results in increased abundance of Arsenic] which results in increased lipid oxidation] which results in increased abundance of Malondialdehyde], in PC12 Cells (PMID 37730986)
- [Arsenic Trioxide results in increased abundance of Arsenic] which results in increased lipid oxidation, in PC12 Cells (PMID 37730986)
- [[Arsenic Trioxide results in increased abundance of Arsenic] which results in increased lipid oxidation] which results in increased abundance of Malondialdehyde, in PC12 Cells (PMID 37730986)
- Arsenic Trioxide results in increased lipid oxidation, in Blood (PMID 26184899)
- Arsenic Trioxide results in increased lipid oxidation, in Liver (PMID 26184899, 27713174, 38070468)
- Arsenic Trioxide results in increased lipid oxidation, in Kidney (PMID 26184899, 37689273)
- Arsenic Trioxide results in increased lipid oxidation, in Heart (PMID 26184899, 26560635, 28494415)
- Arsenic Trioxide results in increased lipid oxidation, in Brain (PMID 26184899)
- [Arsenic Trioxide results in increased lipid oxidation] which results in increased abundance of Lipid Peroxides, in Heart (PMID 26560635)
- [Arsenic Trioxide results in increased lipid oxidation] which results in increased abundance of Malondialdehyde, in Blood (PMID 26184899)
- [Arsenic Trioxide results in increased lipid oxidation] which results in increased abundance of Malondialdehyde, in Liver (PMID 26184899, 27713174, 38070468)
- [Arsenic Trioxide results in increased lipid oxidation] which results in increased abundance of Malondialdehyde, in Kidney (PMID 26184899, 37689273)
- [Arsenic Trioxide results in increased lipid oxidation] which results in increased abundance of Malondialdehyde, in Heart (PMID 26184899, 28494415)
- [Arsenic Trioxide results in increased lipid oxidation] which results in increased abundance of Malondialdehyde, in Brain (PMID 26184899)
- [Arsenic Trioxide results in increased lipid oxidation] which results in increased abundance of Thiobarbituric Acid Reactive Substances, in Heart (PMID 28494415)
- boric acid inhibits the reaction [Arsenic Trioxide results in increased lipid oxidation], in Blood (PMID 26184899)
- boric acid inhibits the reaction [Arsenic Trioxide results in increased lipid oxidation], in Liver (PMID 26184899)
- boric acid inhibits the reaction [Arsenic Trioxide results in increased lipid oxidation], in Kidney (PMID 26184899)
- boric acid inhibits the reaction [Arsenic Trioxide results in increased lipid oxidation], in Heart (PMID 26184899)
- boric acid inhibits the reaction [Arsenic Trioxide results in increased lipid oxidation], in Brain (PMID 26184899)
- boric acid inhibits the reaction [[Arsenic Trioxide results in increased lipid oxidation] which results in increased abundance of Malondialdehyde], in Blood (PMID 26184899)
- boric acid inhibits the reaction [[Arsenic Trioxide results in increased lipid oxidation] which results in increased abundance of Malondialdehyde], in Liver (PMID 26184899)
- boric acid inhibits the reaction [[Arsenic Trioxide results in increased lipid oxidation] which results in increased abundance of Malondialdehyde], in Kidney (PMID 26184899)
- boric acid inhibits the reaction [[Arsenic Trioxide results in increased lipid oxidation] which results in increased abundance of Malondialdehyde], in Heart (PMID 26184899)
- boric acid inhibits the reaction [[Arsenic Trioxide results in increased lipid oxidation] which results in increased abundance of Malondialdehyde], in Brain (PMID 26184899)
- dapagliflozin inhibits the reaction [[Arsenic Trioxide results in increased lipid oxidation] which results in increased abundance of Malondialdehyde], in Liver (PMID 38070468)
- Eugenol inhibits the reaction [Arsenic Trioxide results in increased lipid oxidation], in Heart (PMID 28494415)
- Eugenol inhibits the reaction [[Arsenic Trioxide results in increased lipid oxidation] which results in increased abundance of Malondialdehyde], in Heart (PMID 28494415)
- Eugenol inhibits the reaction [[Arsenic Trioxide results in increased lipid oxidation] which results in increased abundance of Thiobarbituric Acid Reactive Substances], in Heart (PMID 28494415)
- Febuxostat inhibits the reaction [[Arsenic Trioxide results in increased lipid oxidation] which results in increased abundance of Malondialdehyde], in Kidney (PMID 37689273)
- oxymatrine inhibits the reaction [Arsenic Trioxide results in increased lipid oxidation], in Liver (PMID 27713174)
- oxymatrine inhibits the reaction [[Arsenic Trioxide results in increased lipid oxidation] which results in increased abundance of Malondialdehyde], in Liver (PMID 27713174)
- [Arsenic Trioxide co-treated with Berberine] results in decreased lysosomal membrane organization, in Hepatocytes (PMID 30385301)
- [Arsenic Trioxide co-treated with Metformin] results in decreased lysosomal membrane organization, in Hepatocytes (PMID 30385301)
- Arsenic Trioxide results in decreased lysosomal membrane organization, in Hepatocytes (PMID 30385301)
- Arsenic Trioxide results in decreased membrane repolarization during cardiac muscle cell action potential, in Myocytes, Cardiac (PMID 23363563)
- Arsenic Trioxide affects mitochondrial depolarization, in Liver, Microsomes (PMID 18022205)
- Arsenic Trioxide results in increased mitochondrial depolarization, in Myocytes, Cardiac, Cell Line, Mitochondria (PMID 35195477)
- Carbonyl Cyanide m-Chlorophenyl Hydrazone inhibits the reaction [Arsenic Trioxide affects mitochondrial depolarization], in Liver, Microsomes (PMID 18022205)
- Dithiothreitol inhibits the reaction [Arsenic Trioxide affects mitochondrial depolarization], in Liver, Microsomes (PMID 18022205)
- ferrostatin-1 inhibits the reaction [Arsenic Trioxide results in increased mitochondrial depolarization], in Myocytes, Cardiac, Cell Line, Mitochondria (PMID 35195477)
- Arsenic Trioxide results in decreased mitochondrion organization, in Heart Ventricles, Myocytes, Cardiac, Cell Line (PMID 29867492)
- Arsenic Trioxide results in decreased mitochondrion organization, in Myocytes, Cardiac, Cell Line, Mitochondria (PMID 35195477)
- ferrostatin-1 inhibits the reaction [Arsenic Trioxide results in decreased mitochondrion organization], in Myocytes, Cardiac, Cell Line, Mitochondria (PMID 35195477)
- Arsenic Trioxide results in decreased NADH dehydrogenase (ubiquinone) activity, in Liver, Microsomes (PMID 18022205)
- Dithiothreitol inhibits the reaction [Arsenic Trioxide results in decreased NADH dehydrogenase (ubiquinone) activity], in Liver, Microsomes (PMID 18022205)
- Arsenic Trioxide results in increased negative regulation of bone mineralization, in Cells, Cultured (PMID 22465848)
- Arsenic Trioxide affects negative regulation of catalase activity, in Liver (PMID 24095718)
- Arsenic Trioxide results in increased negative regulation of heart contraction, in Heart (PMID 39059093)
- Diosgenin inhibits the reaction [Arsenic Trioxide results in increased negative regulation of heart contraction], in Heart (PMID 39059093)
- Arsenic Trioxide results in increased negative regulation of heart rate, in Heart (PMID 28494415)
- Eugenol inhibits the reaction [Arsenic Trioxide results in increased negative regulation of heart rate], in Heart (PMID 28494415)
- Arsenic Trioxide results in increased negative regulation of intracellular signal transduction, in Cell Line, Tumor (PMID 23832679)
- Arsenic Trioxide results in increased negative regulation of mitochondrial membrane potential, in Mitochondria, Liver (PMID 26628001)
- Ellagic Acid inhibits the reaction [Arsenic Trioxide results in increased negative regulation of mitochondrial membrane potential], in Mitochondria, Liver (PMID 26628001)
- Arsenic Trioxide results in increased negative regulation of osteoblast differentiation, in Osteoblasts (PMID 22465848)
- Arsenic Trioxide results in increased negative regulation of osteoblast differentiation, in Cells, Cultured (PMID 22465848)
- Arsenic Trioxide results in increased negative regulation of potassium ion transport, in Myocytes, Cardiac (PMID 21220927)
- Arsenic Trioxide results in increased negative regulation of protein kinase activity, in Cell Line, Tumor (PMID 23832679)
- Apigenin inhibits the reaction [[[Arsenic Trioxide results in increased abundance of Arsenic] which affects nitric oxide metabolic process] which results in increased abundance of Nitric Oxide], in PC12 Cells (PMID 37730986)
- Arsenic Trioxide affects nitric oxide metabolic process, in Fetus, Cerebrum (PMID 31258454)
- [Arsenic Trioxide affects nitric oxide metabolic process] which results in increased abundance of Nitric Oxide, in Fetus, Cerebrum (PMID 31258454)
- [Arsenic Trioxide results in increased abundance of Arsenic] which affects nitric oxide metabolic process, in PC12 Cells (PMID 37730986)
- [[Arsenic Trioxide results in increased abundance of Arsenic] which affects nitric oxide metabolic process] which results in increased abundance of Nitric Oxide, in PC12 Cells (PMID 37730986)
- Arsenic Trioxide results in decreased osteoblast differentiation, in Bone Marrow, Stromal Cells, Cells, Cultured (PMID 24531206)
- Arsenic Trioxide affects pancreas morphogenesis, in Pancreas, Acinar Cells (PMID 30660605)
- Taurine inhibits the reaction [Arsenic Trioxide affects pancreas morphogenesis], in Pancreas, Acinar Cells (PMID 30660605)
- [Arsenic Trioxide co-treated with Lipopolysaccharides] results in decreased plasma membrane organization, in Pancreas, Insulin-Secreting Cells, Cell Line, Tumor (PMID 30660605)
- Lenalidomide inhibits the reaction [[Arsenic Trioxide co-treated with Lipopolysaccharides] results in decreased plasma membrane organization], in Pancreas, Insulin-Secreting Cells, Cell Line, Tumor (PMID 30660605)
- N-(1,2,3,5,6,7-hexahydro-S-indacen-4-ylcarbamoyl)-4-(2-hydroxy-2-propanyl)-2-furansulfonamide inhibits the reaction [[Arsenic Trioxide co-treated with Lipopolysaccharides] results in decreased plasma membrane organization], in Pancreas, Insulin-Secreting Cells, Cell Line, Tumor (PMID 30660605)
- 4-(4-fluorophenyl)-2-(4-hydroxyphenyl)-5-(4-pyridyl)imidazole inhibits the reaction [Arsenic Trioxide results in increased positive regulation of acute inflammatory response], in Microglia, Cell Line (PMID 27174766)
- alpha-cyano-(3,4-dihydroxy)-N-benzylcinnamide inhibits the reaction [Arsenic Trioxide results in increased positive regulation of acute inflammatory response], in Microglia, Cell Line (PMID 27174766)
- Arsenic Trioxide results in increased positive regulation of acute inflammatory response, in Microglia, Cell Line (PMID 27174766)
- pyrazolanthrone inhibits the reaction [Arsenic Trioxide results in increased positive regulation of acute inflammatory response], in Microglia, Cell Line (PMID 27174766)
- Acetylcysteine inhibits the reaction [Arsenic Trioxide results in increased positive regulation of apoptosome assembly], in Hepatocytes, Cells, Cultured (PMID 24634002)
- Arsenic Trioxide results in increased positive regulation of apoptosome assembly, in Hepatocytes, Cells, Cultured (PMID 24634002)
- [17-(dimethylaminoethylamino)-17-demethoxygeldanamycin co-treated with Arsenic Trioxide] results in increased positive regulation of apoptotic DNA fragmentation, in Osteoblasts, Cells, Cultured (PMID 27592447)
- Acetylcysteine inhibits the reaction [Arsenic Trioxide results in increased positive regulation of apoptotic DNA fragmentation], in Hepatocytes, Cells, Cultured (PMID 24634002)
- Arsenic Trioxide results in increased positive regulation of apoptotic DNA fragmentation, in Hepatocytes, Cells, Cultured (PMID 24634002)
- [Buthionine Sulfoximine co-treated with Arsenic Trioxide] results in increased positive regulation of apoptotic DNA fragmentation, in Osteoblasts, Cells, Cultured (PMID 27592447)
- [Ditiocarb co-treated with Arsenic Trioxide] results in increased positive regulation of apoptotic DNA fragmentation, in Osteoblasts, Cells, Cultured (PMID 27592447)
- [VER 155008 co-treated with Arsenic Trioxide] results in increased positive regulation of apoptotic DNA fragmentation, in Osteoblasts, Cells, Cultured (PMID 27592447)
- 2-(2-amino-3-methoxyphenyl)-4H-1-benzopyran-4-one inhibits the reaction [Arsenic Trioxide results in increased positive regulation of apoptotic process], in Heart Ventricles, Myocytes, Cardiac, Cell Line (PMID 28391263)
- 2-(4-morpholinyl)-8-phenyl-4H-1-benzopyran-4-one inhibits the reaction [salvianolic acid B inhibits the reaction [Arsenic Trioxide affects positive regulation of apoptotic process]], in Myocardium, Myoblasts, Cell Line (PMID 23201927)
- Arsenic Trioxide affects positive regulation of apoptotic process, in Myocardium, Myoblasts, Cell Line (PMID 23201927)
- Arsenic Trioxide results in increased positive regulation of apoptotic process, in Cells, Cultured (PMID 22801079, 23542815)
- Arsenic Trioxide results in increased positive regulation of apoptotic process, in Myocytes, Cardiac (PMID 23363563)
- Arsenic Trioxide results in increased positive regulation of apoptotic process, in Neurons (PMID 22801079)
- Arsenic Trioxide results in increased positive regulation of apoptotic process, in Neurons, Cells, Cultured (PMID 24641850)
- Arsenic Trioxide results in increased positive regulation of apoptotic process, in Heart Ventricles, Myocytes, Cardiac, Cells, Cultured (PMID 25144547)
- Arsenic Trioxide results in increased positive regulation of apoptotic process, in Heart Ventricles, Myocytes, Cardiac, Cell Line (PMID 28391263)
- [Arsenic Trioxide results in increased positive regulation of apoptotic process] which affects the localization of CYCS protein, in Heart Ventricles, Myocytes, Cardiac, Cell Line (PMID 28391263)
- Genistein inhibits the reaction [Arsenic Trioxide results in increased positive regulation of apoptotic process], in Myocytes, Cardiac (PMID 23363563)
- Genistein inhibits the reaction [Arsenic Trioxide results in increased positive regulation of apoptotic process], in Heart Ventricles, Myocytes, Cardiac, Cells, Cultured (PMID 25144547)
- pyrazolanthrone inhibits the reaction [Arsenic Trioxide results in increased positive regulation of apoptotic process], in Heart Ventricles, Myocytes, Cardiac, Cell Line (PMID 28391263)
- Resveratrol inhibits the reaction [Arsenic Trioxide results in increased positive regulation of apoptotic process], in Heart Ventricles, Myocytes, Cardiac, Cells, Cultured (PMID 25144547)
- salvianolic acid A inhibits the reaction [Arsenic Trioxide results in increased positive regulation of apoptotic process], in Heart Ventricles, Myocytes, Cardiac, Cell Line (PMID 28391263)
- salvianolic acid A inhibits the reaction [[Arsenic Trioxide results in increased positive regulation of apoptotic process] which affects the localization of CYCS protein], in Heart Ventricles, Myocytes, Cardiac, Cell Line (PMID 28391263)
- salvianolic acid B inhibits the reaction [Arsenic Trioxide affects positive regulation of apoptotic process], in Myocardium, Myoblasts, Cell Line (PMID 23201927)
- SB 203580 inhibits the reaction [Arsenic Trioxide results in increased positive regulation of apoptotic process], in Heart Ventricles, Myocytes, Cardiac, Cell Line (PMID 28391263)
- Arsenic Trioxide results in decreased positive regulation of ATPase-coupled calcium transmembrane transporter activity, in Heart (PMID 28494415)
- Eugenol inhibits the reaction [Arsenic Trioxide results in decreased positive regulation of ATPase-coupled calcium transmembrane transporter activity], in Heart (PMID 28494415)
- Arsenic Trioxide results in increased positive regulation of autophagosome assembly, in Heart Ventricles, Myocytes, Cardiac, Cells, Cultured (PMID 25144547)
- Genistein promotes the reaction [Arsenic Trioxide results in increased positive regulation of autophagosome assembly], in Heart Ventricles, Myocytes, Cardiac, Cells, Cultured (PMID 25144547)
- Resveratrol promotes the reaction [Arsenic Trioxide results in increased positive regulation of autophagosome assembly], in Heart Ventricles, Myocytes, Cardiac, Cells, Cultured (PMID 25144547)
- Arsenic Trioxide results in increased positive regulation of calcium ion transport, in Myocytes, Cardiac (PMID 21220927)
- Arsenic Trioxide results in increased positive regulation of cardiac endothelial to mesenchymal transition, in Heart, Aorta, Endothelium, Vascular, Endothelial Cells, Cells, Cultured (PMID 39059093)
- Diosgenin inhibits the reaction [Arsenic Trioxide results in increased positive regulation of cardiac endothelial to mesenchymal transition], in Heart, Aorta, Endothelium, Vascular, Endothelial Cells, Cells, Cultured (PMID 39059093)
- IL6 protein promotes the reaction [Arsenic Trioxide results in increased positive regulation of cardiac endothelial to mesenchymal transition], in Heart, Aorta, Endothelium, Vascular, Endothelial Cells, Cells, Cultured (PMID 39059093)
- Arsenic Trioxide affects positive regulation of cardiac muscle cell apoptotic process, in Myoblasts, Cardiac, Cell Line (PMID 23664956)
- Arsenic Trioxide results in decreased positive regulation of cell population proliferation, in Osteoblasts, Cells, Cultured (PMID 27592447)
- Arsenic Trioxide results in increased positive regulation of cysteine-type endopeptidase activity involved in apoptotic process, in Cell Line, Tumor (PMID 23832679)
- Arsenic Trioxide results in increased positive regulation of cytosolic calcium ion concentration, in Cells, Cultured (PMID 23363563)
- Arsenic Trioxide results in increased positive regulation of cytosolic calcium ion concentration, in Myocytes, Cardiac (PMID 23363563)
- Genistein inhibits the reaction [Arsenic Trioxide results in increased positive regulation of cytosolic calcium ion concentration], in Myocytes, Cardiac (PMID 23363563)
- Genistein inhibits the reaction [Arsenic Trioxide results in increased positive regulation of cytosolic calcium ion concentration], in Cells, Cultured (PMID 23363563)
- 2-(2-amino-3-methoxyphenyl)-4H-1-benzopyran-4-one inhibits the reaction [Arsenic Trioxide results in increased positive regulation of ERK1 and ERK2 cascade], in Heart Ventricles, Myocytes, Cardiac, Cell Line (PMID 28391263)
- Arsenic Trioxide affects positive regulation of ERK1 and ERK2 cascade, in Myoblasts, Cardiac, Cell Line (PMID 23664956)
- Arsenic Trioxide results in increased positive regulation of ERK1 and ERK2 cascade, in Heart Ventricles, Myocytes, Cardiac, Cell Line (PMID 28391263)
- salvianolic acid A inhibits the reaction [Arsenic Trioxide results in increased positive regulation of ERK1 and ERK2 cascade], in Heart Ventricles, Myocytes, Cardiac, Cell Line (PMID 28391263)
- Arsenic Trioxide results in decreased positive regulation of glutathione peroxidase activity, in Heart (PMID 26560635, 28494415)
- Arsenic Trioxide results in decreased positive regulation of glutathione peroxidase activity, in Liver (PMID 27713174)
- Arsenic Trioxide results in decreased positive regulation of glutathione peroxidase activity, in Heart Ventricles, Myocytes, Cardiac, Cell Line (PMID 28391263)
- Eugenol inhibits the reaction [Arsenic Trioxide results in decreased positive regulation of glutathione peroxidase activity], in Heart (PMID 28494415)
- oxymatrine inhibits the reaction [Arsenic Trioxide results in decreased positive regulation of glutathione peroxidase activity], in Liver (PMID 27713174)
- salvianolic acid A inhibits the reaction [Arsenic Trioxide results in decreased positive regulation of glutathione peroxidase activity], in Heart Ventricles, Myocytes, Cardiac, Cell Line (PMID 28391263)
- Arsenic Trioxide results in increased positive regulation of intracellular signal transduction, in Cells, Cultured (PMID 23542815)
- Arsenic Trioxide affects positive regulation of JNK cascade, in Myoblasts, Cardiac, Cell Line (PMID 23664956)
- Arsenic Trioxide results in increased positive regulation of JNK cascade, in Heart Ventricles, Myocytes, Cardiac, Cell Line (PMID 28391263)
- pyrazolanthrone inhibits the reaction [Arsenic Trioxide results in increased positive regulation of JNK cascade], in Heart Ventricles, Myocytes, Cardiac, Cell Line (PMID 28391263)
- salvianolic acid A inhibits the reaction [Arsenic Trioxide results in increased positive regulation of JNK cascade], in Heart Ventricles, Myocytes, Cardiac, Cell Line (PMID 28391263)
- Arsenic Trioxide results in increased positive regulation of MAPK cascade, in Cells, Cultured (PMID 23363563)
- Arsenic Trioxide results in increased positive regulation of MAPK cascade, in Myocytes, Cardiac (PMID 23363563)
- Genistein inhibits the reaction [Arsenic Trioxide results in increased positive regulation of MAPK cascade], in Myocytes, Cardiac (PMID 23363563)
- Genistein inhibits the reaction [Arsenic Trioxide results in increased positive regulation of MAPK cascade], in Cells, Cultured (PMID 23363563)
- Arsenic Trioxide results in increased positive regulation of MAP kinase activity, in Cells, Cultured (PMID 23363563)
- Arsenic Trioxide results in increased positive regulation of MAP kinase activity, in Myocytes, Cardiac (PMID 23363563)
- Genistein inhibits the reaction [Arsenic Trioxide results in increased positive regulation of MAP kinase activity], in Cells, Cultured (PMID 23363563)
- Genistein inhibits the reaction [Arsenic Trioxide results in increased positive regulation of MAP kinase activity], in Myocytes, Cardiac (PMID 23363563)
- Arsenic Trioxide results in increased positive regulation of microglial cell activation, in Microglia, Cell Line (PMID 27174766)
- Arsenic Trioxide results in decreased positive regulation of mitochondrial membrane potential, in Heart Ventricles, Myocytes, Cardiac, Cells, Cultured (PMID 25144547)
- Arsenic Trioxide results in decreased positive regulation of mitochondrial membrane potential, in Heart Ventricles, Myocytes, Cardiac, Cell Line (PMID 28391263)
- Genistein inhibits the reaction [Arsenic Trioxide results in decreased positive regulation of mitochondrial membrane potential], in Heart Ventricles, Myocytes, Cardiac, Cells, Cultured (PMID 25144547)
- Resveratrol inhibits the reaction [Arsenic Trioxide results in decreased positive regulation of mitochondrial membrane potential], in Heart Ventricles, Myocytes, Cardiac, Cells, Cultured (PMID 25144547)
- salvianolic acid A inhibits the reaction [Arsenic Trioxide results in decreased positive regulation of mitochondrial membrane potential], in Heart Ventricles, Myocytes, Cardiac, Cell Line (PMID 28391263)
- Arsenic Trioxide affects positive regulation of necrotic cell death, in Myocardium, Myoblasts, Cell Line (PMID 23201927)
- salvianolic acid B inhibits the reaction [Arsenic Trioxide affects positive regulation of necrotic cell death], in Myocardium, Myoblasts, Cell Line (PMID 23201927)
- 2-(4-morpholinyl)-8-phenyl-4H-1-benzopyran-4-one inhibits the reaction [Arsenic Trioxide affects positive regulation of NIK/NF-kappaB signaling], in Microglia, Cell Line (PMID 27664319)
- 2-(4-morpholinyl)-8-phenyl-4H-1-benzopyran-4-one inhibits the reaction [[Arsenic Trioxide affects positive regulation of NIK/NF-kappaB signaling] which affects the localization of RELA protein], in Microglia, Cell Line (PMID 27664319)
- Arsenic Trioxide affects positive regulation of NIK/NF-kappaB signaling, in Microglia, Cell Line (PMID 27664319)
- [Arsenic Trioxide affects positive regulation of NIK/NF-kappaB signaling] which affects the localization of RELA protein, in Microglia, Cell Line (PMID 27664319)
- 4-(4-fluorophenyl)-2-(4-hydroxyphenyl)-5-(4-pyridyl)imidazole inhibits the reaction [Arsenic Trioxide results in increased positive regulation of p38MAPK cascade], in Microglia, Cell Line (PMID 27174766)
- Arsenic Trioxide affects positive regulation of p38MAPK cascade, in Myoblasts, Cardiac, Cell Line (PMID 23664956)
- Arsenic Trioxide results in increased positive regulation of p38MAPK cascade, in Heart Ventricles, Myocytes, Cardiac, Cell Line (PMID 28391263)
- Arsenic Trioxide results in increased positive regulation of p38MAPK cascade, in Microglia, Cell Line (PMID 27174766)
- salvianolic acid A inhibits the reaction [Arsenic Trioxide results in increased positive regulation of p38MAPK cascade], in Heart Ventricles, Myocytes, Cardiac, Cell Line (PMID 28391263)
- SB 203580 inhibits the reaction [Arsenic Trioxide results in increased positive regulation of p38MAPK cascade], in Heart Ventricles, Myocytes, Cardiac, Cell Line (PMID 28391263)
- Arsenic Trioxide results in decreased positive regulation of P-type sodium:potassium-exchanging transporter activity, in Heart (PMID 28494415)
- Eugenol inhibits the reaction [Arsenic Trioxide results in decreased positive regulation of P-type sodium:potassium-exchanging transporter activity], in Heart (PMID 28494415)
- Arsenic Trioxide results in increased positive regulation of reactive oxygen species biosynthetic process, in Liver (PMID 27713174)
- Arsenic Trioxide results in increased positive regulation of reactive oxygen species biosynthetic process, in Heart Ventricles, Myocytes, Cardiac, Cells, Cultured (PMID 25144547)
- Arsenic Trioxide results in increased positive regulation of reactive oxygen species biosynthetic process, in Heart Ventricles, Myocytes, Cardiac, Cell Line (PMID 28391263)
- Arsenic Trioxide results in increased positive regulation of reactive oxygen species biosynthetic process, in Osteoblasts, Cells, Cultured (PMID 27592447)
- Arsenic Trioxide results in increased positive regulation of reactive oxygen species biosynthetic process, in Mitochondria, Liver (PMID 26628001)
